MNXR202981: reaction in the MetaNetX namespace

Reaction: NADH + 4-oxocyclohexa-2,5-diene-1-carboxylate + H(+) = 4-oxocyclohex-2-ene-1-carboxylate + NAD(+)
Mass and charge balanced.
Compounds:
- NADH (MNXM10; chebi:57945), C21H27N7O14P2, charge -2, SMILES NC(=O)C1=CN([C@@H]2O[C@H](COP(=O)([O-])OP(=O)([O-])OC[C@H]3O[C@@H](N4C=NC5=C4N=CN=C5N)[C@H](O)[C@@H]3O)[C@@H](O)[C@H]2O)C=CC1
- 4-oxocyclohexa-2,5-diene-1-carboxylate (MNXM1410624; chebi:229703), C7H5O3, charge -1, SMILES O=C1C=CC(C(=O)[O-])C=C1
- H(+) (MNXM1; mnx:PROTON), H, charge 1, SMILES [H+]
- 4-oxocyclohex-2-ene-1-carboxylate (MNXM1410623; chebi:229702), C7H7O3, charge -1, SMILES O=C1C=CC(C(=O)[O-])CC1
- NAD(+) (MNXM8; chebi:57540), C21H26N7O14P2, charge -1, SMILES NC(=O)C1=CC=C[N+]([C@@H]2O[C@H](COP(=O)([O-])OP(=O)([O-])OC[C@H]3O[C@@H](N4C=NC5=C4N=CN=C5N)[C@H](O)[C@@H]3O)[C@@H](O)[C@H]2O)=C1

The same reaction in each source database:
- Rhea 79159: 4-oxocyclohex-2-ene-1-carboxylate + NAD(+) = 4-oxocyclohexa-2,5-diene-1-carboxylate + NADH + H(+)
